MetaCyc pathway: fatty acid α-oxidation I

16 reactions in ModelSEED biochemistry, ordered through shared intermediates.

1. rxn09956 | aldehyde dehydrogenase [NAD(P)+] | H2O + NAD + Decanal => NADH + 2 H+ + Decanoate | EC 1.2.1.5; dG'0 -8.6 +/- 0.4 kcal/mol (eQuilibrator)
2. rxn09958 | aldehyde dehydrogenase [NAD(P)+] | H2O + NAD + Dodecanal => NADH + 2 H+ + ddca | EC 1.2.1.5; dG'0 -8.6 +/- 0.4 kcal/mol (eQuilibrator)
3. rxn09960 | aldehyde dehydrogenase [NAD(P)+] | H2O + NAD + tetradecanal => NADH + 2 H+ + Myristic acid | EC 1.2.1.5; dG'0 -8.6 +/- 0.4 kcal/mol (eQuilibrator)
4. rxn19112 | aldehyde dehydrogenase [NAD(P)+] | H2O + NAD + hexacosanal => NADH + 2 H+ + hexacosanoate | EC 1.2.1.5; dG'0 -8.6 +/- 0.4 kcal/mol (eQuilibrator)
5. rxn19113 | aldehyde dehydrogenase [NAD(P)+] | H2O + NAD + octacosanal => NADH + 2 H+ + montanate | EC 1.2.1.5; dG'0 -8.6 +/- 0.4 kcal/mol (eQuilibrator)
6. rxn19114 | aldehyde dehydrogenase [NAD(P)+] | H2O + NAD + triacontanal => NADH + 2 H+ + melissate | EC 1.2.1.5; dG'0 -8.6 +/- 0.4 kcal/mol (eQuilibrator)
7. rxn23889 | RXN-4121.c | O2 + CPD66-39 <=> 2R-HYDROPEROXY-FATTY-ACIDS | EC 1.13.11.-
8. rxn23890 | RXN-4122.c | H+ + 2R-HYDROPEROXY-FATTY-ACIDS <=> H2O + CO2 + Fatty-Aldehydes
9. rxn23892 | RXN-4142.c | H2O + NAD + Fatty-Aldehydes <=> NADH + H+ + Fatty-Acids | EC 1.2.1.3
10. rxn36362 | aldehyde dehydrogenase [NAD(P)+] | H2O + NAD + eicosanal => NADH + 2 H+ + Arachidic acid | EC 1.2.1.5; dG'0 -8.6 +/- 0.4 kcal/mol (eQuilibrator)
11. rxn36474 | aldehyde dehydrogenase [NAD(P)+] | H2O + NAD + 9-octadecenal => NADH + 2 H+ + Oleate | EC 1.2.1.5; dG'0 -8.6 +/- 0.4 kcal/mol (eQuilibrator)
12. rxn36540 | aldehyde dehydrogenase [NAD(P)+] | H2O + NAD + docosanal => NADH + 2 H+ + Docosanoate | EC 1.2.1.5; dG'0 -8.6 +/- 0.4 kcal/mol (eQuilibrator)
13. rxn36543 | aldehyde dehydrogenase [NAD(P)+] | H2O + NAD + dotriacontanal => NADH + 2 H+ + dotriacontanoate | EC 1.2.1.5; dG'0 -8.6 +/- 0.4 kcal/mol (eQuilibrator)
14. rxn36557 | aldehyde dehydrogenase [NAD(P)+] | H2O + NAD + tetracosanal => NADH + 2 H+ + tetracosanoate | EC 1.2.1.5; dG'0 -8.6 +/- 0.4 kcal/mol (eQuilibrator)
15. rxn36561 | aldehyde dehydrogenase [NAD(P)+] | H2O + NAD + tetratriacontanal => NADH + 2 H+ + geddate | EC 1.2.1.5; dG'0 -8.6 +/- 0.4 kcal/mol (eQuilibrator)
16. rxn23891 | RXN-4141.c | 2R-HYDROPEROXY-FATTY-ACIDS <=> 2R-HYDROXY-FATTY-ACIDS

Classes: Fatty Acid Degradation; Fatty Acid and Lipid Degradation; Degradation/Utilization/Assimilation